A compound

## Properties
Formula: C10H12O2
Exact mass: 164.0837
Mol weight: 164.20

## Reactions
S-Adenosyl-L-methionine + this compound <=> S-Adenosyl-L-homocysteine + Methylisoeugenol (R07240, EC 2.1.1.146, 2.1.1.279)
this compound + Acetate + NADP+ <=> Coniferyl acetate + NADPH + H+ (R09931, EC 1.1.1.319)
this compound + Oxygen <=> 4-Hydroxy-3-methoxy-benzaldehyde + Acetaldehyde (R12302, EC 1.13.11.88)

## Pathways
Phenylpropanoid biosynthesis (map00940)

This compound is Isoeugenol.
KEGG compound C10469
Also called: 2-Methoxy-4-(prop-1-en-1-yl)phenol

## Cross-references
CAS: 97-54-1
PubChem: 12652
ChEBI: 18224 50545
KNApSAcK: C00000620 C00035095
PDB-CCD: EUG[PDBj] H7Y[PDBj]
NIKKAJI: J3.221B
